Oligomerization of connexins into connexons

Organism: Homo sapiens
Source: Reactome R-HSA-190704

The mechanism of connexin assembly into connexons has been well characterized. Two different types of connexons can be formed. A connexon containing six identical connexin molecules is referred to as an homomeric connexon, while a connexon containing at least two different connexin molecules is referred to as an heteromeric connexon. The connexin molecules making up an heteromeric connexon appear to belong to only one subgroup (alpha or beta); heteromeric connexons containing both alpha and beta subunits have not yet been observed. Indeed, an intrinsic signal in four amino acid positions appears to confer different physicochemical characteristics to certain connexins in the alpha and beta groups (Lagr et al., 2003). These intrinsic signals are Cx specific, however (see Gemel et al., 2006). Therefore, additional yet unknown signals are required to regulate connexin compatibility and hetero-oligomerization.
The identification of the subcellular location at which gap junction assembly occurs has proven difficult. One explanation for this difficulty may be that the location of oligomerization for each connexon varies depending upon Cx type or cell type. Oligomerization has been observed after ER membrane insertion (Cx43, Cx32, Cx26) (Falk et al., 1997; Ahmad et al., 1999; Ahmad and Evans, 2002), in the ER-Golgi-intermediate compartment (ERGIC) (Cx32) (Diez et al. 1999) and inside the trans-Goligi network (Cx43) (Musil and Goodenough, 1993).
References, PMID: 9184217, 7691412, 10231375, 12829738, 10191254, 11985493, 16723732

Part of: Gap junction assembly

Steps (the source gives no order):

Reaction 1: Connexin oligomerization in endoplasmic reticulum membrane
Inputs: 6 GJB1
Outputs: Connexin 32 connexon
Takes place in: endoplasmic reticulum membrane
Enzyme or catalyst: GJB1, gap junction channel activity
Studies using microsomes have revealed that oligomerization of connexins Cx26, Cx43, and Cx32 can occur after insertion of connexins in the ER membrane (Falk et al. 1997; Ahmad et al. 1999, Ahmad and Evans, 2002).
Where:
  Connexin 32 connexon = complex of 6 GJB1
References, PMID: 9184217, 10191254, 11985493
Follows, from another pathway: Synthesis of GJB1 (Cx32) (in Gap junction assembly)

Reaction 2: Connexin oligomerization in ER-Golgi-Intermediate Compartment
Inputs: 3 GJB1 + 3 GJB2
Outputs: Connexin 26:Connexin 32 connexon
Takes place in: endoplasmic reticulum-Golgi intermediate compartment
Oligomerization of connexins Cx32 and Cx26 has also been observed in the ER-Golgi-intermediate compartment (ERGIC) (Diez et al. 1999). Heteromeric connexons containing both Cx32 and Cx26 have been observed. For the sake of simplicity, the connexon here is described as containing equal numbers of Cx26 and Cx32 subunits, although the ratio may vary.
Where:
  Connexin 26:Connexin 32 connexon = complex of 3 GJB1, 3 GJB2
References, PMID: 10646523, 10231375
Follows, from another pathway: Transport of connexins to the ER-Golgi intermediate compartment (in Transport of connexins along the secretory pathway)
Leads on, in another pathway, to: Microtubule-independent trafficking of connexons to the plasma membrane (in Transport of connexons to the plasma membrane)

Reaction 3: Connexin oligomerization in Trans-Golgi Network (TGN)
Inputs: 6 GJA1
Outputs: Connexin 43 connexon
Takes place in: Golgi membrane
A study using cultured cells demonstrated connexon oligomerization from Cx43 subunits inside the Trans-Golgi Network after exit from the ER (Musil and Goodenough 1993).
Where:
  Connexin 43 connexon = complex of 6 GJA1
References, PMID: 7691412
Follows, from another pathway: Transport of connexins to the Trans-Golgi Network (TGN) (in Transport of connexins along the secretory pathway)
Leads on, in another pathway, to: Budding of connexon-containing transport vesicles from the Golgi (in Microtubule-dependent trafficking of connexons from Golgi to the plasma membrane)

Members (3): GJA1, GJB1, GJB2